Pathway: urea degradation
Organism: Pseudomonas putida (strain ATCC 700007 / DSM 6899 / JCM 31910 / BCRC 17059 / LMG 24140 / F1)

Class: Nitrogen metabolism

Sub-pathway: CO(2) and NH(3) from urea (urease route)
Step 1 of 1: Urease subunit gamma, gene ureA (Pput_2846), UniProt A5W4B8, EC 3.5.1.5
  urea + 2 H2O + H(+) = hydrogencarbonate + 2 NH4(+) [RHEA:20557]
  Location: Cytoplasm
  Evidence for the pathway: by sequence model
Step 1 of 1: Urease subunit alpha, gene ureC (Pput_2844), UniProt A5W4B6, EC 3.5.1.5
  urea + 2 H2O + H(+) = hydrogencarbonate + 2 NH4(+) [RHEA:20557]
  Cofactors: Ni cation
  Location: Cytoplasm
  Evidence for the pathway: by sequence model
